Herbimycin A biosynthetic gene cluster (DoBISCUIT) (part 1 of 2)

Organism: Streptomyces hygroscopicus; strain AM 3672

Genes, in cluster order
- Herb_00010 (AY947889 2359-71, -): putative cation-transporting ATPase. 4.3 transport
- Herb_00020 (AY947889 2775-2359, -): hypothetical protein. 5.4 hypothetical protein
  note: ORF2p; ORF2; similar to Streptomyces coelicolor SC00861c and Streptomyces avermitilis SAV618 putative secreted protein
  PMID 16085885: Insights into the biosynthesis of the benzoquinone ansamycins geldanamycin and herbimycin, obtained by gene sequencing and disruption. (Appl Environ Microbiol. , 2005) Curator's comment: herbimycin生合成系gene clusterのクローニングを行い、同じbenzoquinone ansamycin系のgeldanamycin のgene clusterと比較し、一部の遺伝子欠損株を作成してその生合成における関与を調べた文献。 ORF02(417bp):putative secreted protein 機能実験、詳細記載無し。
- Herb_00030 (AY947889 3745-2762, -): hypothetical protein. 5.4 hypothetical protein
  note: ORF3p; ORF3; similar to Pseudomonas aeruginosa PA2234 PvcA and Vibrio cholerae VC1949
  PMID 16085885: Insights into the biosynthesis of the benzoquinone ansamycins geldanamycin and herbimycin, obtained by gene sequencing and disruption. (Appl Environ Microbiol. , 2005) Curator's comment: herbimycin生合成系gene clusterのクローニングを行い、同じbenzoquinone ansamycin系のgeldanamycin のgene clusterと比較し、一部の遺伝子欠損株を作成してその生合成における関与を調べた文献。 ORF03(984bp):homolog of PvcA (Pseudomonas aeruginosa PA2234) and of Vibrio cholerae VC1949 機能実験、詳細記載無し。
- Herb_00040 (AY947889 5013-3757, -): putative cytochrome P450. 5.1 general function
  note: ORF4p; ORF4; P450; similar to ORF4_gdm (PikC subfamily)
  PMID 16085885: Insights into the biosynthesis of the benzoquinone ansamycins geldanamycin and herbimycin, obtained by gene sequencing and disruption. (Appl Environ Microbiol. , 2005) Curator's comment: herbimycin生合成系gene clusterのクローニングを行い、同じbenzoquinone ansamycin系のgeldanamycin のgene clusterと比較し、一部の遺伝子欠損株を作成してその生合成における関与を調べた文献。 ORF04(1257bp):P450 機能実験、詳細記載無し。 Related Reference ACC O87605 NITE Pikro_00170 PmId PMID 9778370: Characterization of the macrolide P-450 hydroxylase from Streptomyces venezuelae which converts narbomycin to picromycin. (Biochemistry. , 1998) PMID 9770448: A gene cluster for macrolide antibiotic biosynthesis in Streptomyces venezuelae: architecture of metabolic diversity. (Proc Natl Acad Sci U S A. , 1998) PMID 9831532: Hydroxylation of macrolactones YC-17 and narbomycin is mediated by the pikC-encoded cytochrome P450 in Streptomyces venezuelae. (Chem Biol. , 1998) Curator's comment: <Streptomyces venezuelae, BLAST 20; id=41%> --- [PMID: 9778370](1998) narbomycinのC-12 hydroxylationを行いpicromycinへと変換するpicK遺伝子をE. coliでC末にHis-tagを付けて発現させて精製し、kinetic解析をしている。 --- [PMID: 9770448](1998) macrolide antibiotic biosynthesis gene cluster 中のpikCについて、挿入変異株を作成し、YC-17 (at C-10 and C-12) と narbomycin (at C-12)の両方のhydroxylationを行っていることを確認している。 --- [PMID: 9831532](1998) methymycin/pikromycin biosynthetic gene cluster (pik)におけるpikCについて、不活化させると全てのhydroxyl化した macrolideの生産が消滅すること、pikCをHis-tagを付けてE. coliで発現させて精製し、in vitroでYC-17をmethymycin (C-10), neomethymycin (C-12) に、 narbomyc
- Herb_00050 (AY947889 6852-5026, -): putative amide synthetase. 5.1 general function
  note: ORF5p; ORF5; similar to Streptomyces aureofaciens TcsG (asparagine synthase)
  PMID 16085885: Insights into the biosynthesis of the benzoquinone ansamycins geldanamycin and herbimycin, obtained by gene sequencing and disruption. (Appl Environ Microbiol. , 2005) Curator's comment: herbimycin生合成系gene clusterのクローニングを行い、同じbenzoquinone ansamycin系のgeldanamycin のgene clusterと比較し、一部の遺伝子欠損株を作成してその生合成における関与を調べた文献。 ORF05(1827bp):asparagine synthase family 機能実験、詳細記載無し。 Related Reference ACC Q3S8R1 NITE Oxtet_00050 PmId PMID 16597959: Engineered biosynthesis of a novel amidated polyketide, using the malonamyl-specific initiation module from the oxytetracycline polyketide synthase. (Appl Environ Microbiol. , 2006) PMID 21622525: Genetic characterization of enzymes involved in the priming steps of oxytetracycline biosynthesis in Streptomyces rimosus. (Microbiology. , 2011) Curator's comment: Blast 51st, id49%, 1e-149 Streptomyces rimosus_oxyD OxyD --- [PMID:16597959](2006) tetracyclines生合成はユニークなmalonamate starter unitでprimeされる。 amidated polykeidesの生合成にはoxy minimal PKS + oxyDで必要十分であることを異種性発現で確認。 OxyDはmalonyl-CoA or malonyl-ACPをamidateしてmalonamyl-CoA or malonamyl-ACPを得て、それから鎖伸長のためのoxy KS-CLFをprimeすると考えられている。 --- [PMID:21622525](2011) malonamate-primed oxytetracycline (OTC)の代わりにacetate-primed 2-acetyl-2-decarboxyamido-oxytetracycline (ADOTC)を産生するStreptomyces rimosus ATCC 13224の配列解析と相補から、amide starter unitの合成にはOxyDが必須で、その活性には特にD268Nが関連することを明らかにしている(当ORFでも保存あり)。 この他にthiolase OxyPの役割も確認している。 ACC Q2MGB4 NITE Fred_00250 PmId PMID 20926388: Characterization of FdmV as an amide
- Herb_00060 (AY947889 8317-6887, -): putative drug resistance transporter. 4.3 transport
  note: ORF6p; ORF6
  PMID 16085885: Insights into the biosynthesis of the benzoquinone ansamycins geldanamycin and herbimycin, obtained by gene sequencing and disruption. (Appl Environ Microbiol. , 2005) Curator's comment: herbimycin生合成系gene clusterのクローニングを行い、同じbenzoquinone ansamycin系のgeldanamycin のgene clusterと比較し、一部の遺伝子欠損株を作成してその生合成における関与を調べた文献。 ORF06(1431bp):transmembrane efflux protein 機能実験、詳細記載無し。 Related Reference ACC Q2AAU2 PmId PMID 17409524: Molecular cloning and characterization of a multidrug efflux pump, SmfY, from Serratia marcescens. (Biol Pharm Bull. , 2007) Curator's comment: <Serratia marcescens, BLAST 38; id=32%> Multidrug efflux pump SmfY drug-hypersensitiveであるEscherichia coli KAM32にsmfYをプラスミドで相補すると、様々な薬剤に対するMICsが増加することを確認している。
- Herb_00070 (AY947889 9207-8437, -): putative ABC transporter ATP-binding protein. 4.3 transport
  note: ORF7p; ORF7; similar to FtrE and Streptomyces coelicolor SC00998 permease (Fe)
  PMID 16085885: Insights into the biosynthesis of the benzoquinone ansamycins geldanamycin and herbimycin, obtained by gene sequencing and disruption. (Appl Environ Microbiol. , 2005) Curator's comment: herbimycin生合成系gene clusterのクローニングを行い、同じbenzoquinone ansamycin系のgeldanamycin のgene clusterと比較し、一部の遺伝子欠損株を作成してその生合成における関与を調べた文献。 ORF07(771bp):permease (Fe); homolog of FtrE, S. coelicolor SC0998 機能実験、詳細記載無し。 論文のTable 4. では、8437-9240となっており、全長804bpとなっている。 Family/Domain FD IPR003593, IPR003439 Curator's comment: [IPR003439] ABC transporter-like (Domain) Function GO:0005524 ATP binding GO:0016887 ATPase activity
- Herb_00080 (AY947889 10286-9204, -): putative ABC transporter permease protein. 4.3 transport
  note: ORF8p; ORF8; similar to Streptomyces coelicolor SC00997
  PMID 16085885: Insights into the biosynthesis of the benzoquinone ansamycins geldanamycin and herbimycin, obtained by gene sequencing and disruption. (Appl Environ Microbiol. , 2005) Curator's comment: herbimycin生合成系gene clusterのクローニングを行い、同じbenzoquinone ansamycin系のgeldanamycin のgene clusterと比較し、一部の遺伝子欠損株を作成してその生合成における関与を調べた文献。 ORF08(1083bp):homolog of FtrD, S. coelicolor SC0997 機能実験、詳細記載無し。 Family/Domain FD IPR000522 Curator's comment: [IPR000522] Bacterial transport system permease protein (Family) Function GO:0005215 transporter activity
- Herb_00090 (AY947889 11362-10286, -): putative ABC transporter substrate binding protein. 4.3 transport
  note: ORF9p; ORF9; similar to Streptomyces coelicolor SC00996
  PMID 16085885: Insights into the biosynthesis of the benzoquinone ansamycins geldanamycin and herbimycin, obtained by gene sequencing and disruption. (Appl Environ Microbiol. , 2005) Curator's comment: herbimycin生合成系gene clusterのクローニングを行い、同じbenzoquinone ansamycin系のgeldanamycin のgene clusterと比較し、一部の遺伝子欠損株を作成してその生合成における関与を調べた文献。 ORF09(1077bp):lipoprotein 機能実験、詳細記載無し。 Family/Domain FD IPR002491 Curator's comment: [IPR002491] Periplasmic binding protein (Family) Function GO:0005381 iron ion transmembrane transporter activity
- Herb_00100 (AY947889 19043-18360, -): putative amino acid exporter. 4.3 transport
  note: ORF16p; ORF16; similar to predicted RhtB family transporters
  PMID 16085885: Insights into the biosynthesis of the benzoquinone ansamycins geldanamycin and herbimycin, obtained by gene sequencing and disruption. (Appl Environ Microbiol. , 2005) Curator's comment: herbimycin生合成系gene clusterのクローニングを行い、同じbenzoquinone ansamycin系のgeldanamycin のgene clusterと比較し、一部の遺伝子欠損株を作成してその生合成における関与を調べた文献。 ORF16(684bp):RhtB family transporter 機能実験、詳細記載無し。 Related Reference ACC C6GYU4 NITE Pimar_00010 PmId PMID 19505319: PimT, an amino acid exporter controls polyene production via secretion of the quorum sensing pimaricin-inducer PI-factor in Streptomyces natalensis. (Microb Cell Fact. , 2009) Curator's comment: 3rd(C6GYU4) 88%, 1e-102 Streptomyces natalensis_pimT PimT protein pimaricin gene clusterに隣接するRhtB family amino-acid exporter PimTについての論文。 pimTのgene replacement mutantは、L-homoserine, L-serine, and L-homoserine lactoneへの感受性増加。相補で回復。 pimT発現はhomoserineとquorum-sensing pimaricin-inducer PI-factor(autoinducer)によって誘導される。 pimT deletion mutantはpimaricin産生を65%、PI産生を50%まで減らし、pimT相補、外因性PI-factorの添加でpimaricin産生は回復する。 これはPimTがPI-factor exporterとして使用されることを示す。 以上から、pimaricin産生はamino acid exporter PimTによるquorum sensing pimaricin-inducer PI-factorの分泌を介して調節されている。
- Herb_00110 (AY947889 21965-21063, -): hypothetical protein. 5.4 hypothetical protein
  note: ORF17p; ORF17; similar to Streptomyces coelicolor SC6382
  PMID 16085885: Insights into the biosynthesis of the benzoquinone ansamycins geldanamycin and herbimycin, obtained by gene sequencing and disruption. (Appl Environ Microbiol. , 2005) Curator's comment: herbimycin生合成系gene clusterのクローニングを行い、同じbenzoquinone ansamycin系のgeldanamycin のgene clusterと比較し、一部の遺伝子欠損株を作成してその生合成における関与を調べた文献。 ORF17(903bp):secreted protein 機能実験、詳細記載無し。
- Herb_00120 (AY947889 22946-22155, -): putative hydrolase. 5.1 general function
  note: ORF18p; ORF18; similar to Streptomyces coelicolor SC0267
  PMID 16085885: Insights into the biosynthesis of the benzoquinone ansamycins geldanamycin and herbimycin, obtained by gene sequencing and disruption. (Appl Environ Microbiol. , 2005) Curator's comment: herbimycin生合成系gene clusterのクローニングを行い、同じbenzoquinone ansamycin系のgeldanamycin のgene clusterと比較し、一部の遺伝子欠損株を作成してその生合成における関与を調べた文献。 ORF18(792bp):hydrolase 機能実験、詳細記載無し。 Related Reference ACC Q83WC8 PmId PMID 12542698: Role of Acinetobacter calcoaceticus 3,4-dihydrocoumarin hydrolase in oxidative stress defence against peroxoacids. (Eur J Biochem. , 2003) Curator's comment: <Acinetobacter calcoaceticus, BLAST 97; id=29%> Dihydrocoumarin hydrolase(EC 3.1.1.35)_dch dchをE. coliで発現させて、aromatic lactonesに対するhydrolysis活性とmonochlorodimedonに対するorganic acid-assisted bromination活性の両方を持つことを示している。
- Herb_00130 (AY947889 23100-23984, +): putative AraC family transcriptional regulator. 4.1 transcriptional regulator
  note: ORF19p; ORF19; AraC family; similar to Streptomyces coelicolor SC0266
  PMID 16085885: Insights into the biosynthesis of the benzoquinone ansamycins geldanamycin and herbimycin, obtained by gene sequencing and disruption. (Appl Environ Microbiol. , 2005) Curator's comment: herbimycin生合成系gene clusterのクローニングを行い、同じbenzoquinone ansamycin系のgeldanamycin のgene clusterと比較し、一部の遺伝子欠損株を作成してその生合成における関与を調べた文献。 ORF19(885bp):transcriptional regulator (AraC family) 機能実験、詳細記載無し。 Related Reference ACC P09377 PmId PMID 8230210: A regulatory cascade in the induction of rhaBAD. (J Mol Biol. , 1993) PMID 10464186: Amino acid-DNA contacts by RhaS: an AraC family transcription activator. (J Bacteriol. , 1999) PMID 10940041: Genetic evidence that transcription activation by RhaS involves specific amino acid contacts with sigma 70. (J Bacteriol. , 2000) Curator's comment: <Escherichia coli, BLAST 387; id=26%> HTH-type transcriptional activator rhaS --- [PMID: 8230210](1993) RhaSがL-rhamnose catabolic operon, rhaBADの発現に対してdirect L-rhamnose-specific activatorとして機能していることを示した文献。 --- [PMID: 10464186](1999) rhaIと結合することによってrhaBAD の転写を活性化するRhaSについて、rhaIと特異的に結合するアミノ酸残基を同定した文献。 --- [PMID: 10940041](2000) RhaSのsigma 70と相互作用するアミノ酸残基を同定した文献。 Family/Domain FD IPR018060 Curator's comment: [IPR018060] DNA binding HTH domain, AraC-type (Domain)
- Herb_00140 (AY947889 24797-24036, -): putative TetR family transcriptional regulator. 4.1 transcriptional regulator
- hbmL (Herb_00150, AY947889 24781-26277, +): putative oxidoreductase. 5.1 general function
  note: similar to GdmL putative flavin monooxygenase
  PMID 16085885: Insights into the biosynthesis of the benzoquinone ansamycins geldanamycin and herbimycin, obtained by gene sequencing and disruption. (Appl Environ Microbiol. , 2005) Curator's comment: herbimycin生合成系gene clusterのクローニングを行い、同じbenzoquinone ansamycin系のgeldanamycin のgene clusterと比較し、一部の遺伝子欠損株を作成してその生合成における関与を調べた文献。 hbmL(1497bp):flavin-dependent monooxygenase hbmL自体の機能実験は無し。 ただし、geldanamycin生合成clusterに位置するhbmLに相当するgdmLで実験有り。 Related Reference ACC Q84G26 NITE Gelda2_00060 PmId PMID 16085885: Insights into the biosynthesis of the benzoquinone ansamycins geldanamycin and herbimycin, obtained by gene sequencing and disruption. (Appl Environ Microbiol. , 2005) Curator's comment: <Streptomyces hygroscopicus, BLAST 2; id=95%> herbimycin生合成系gene clusterのクローニングを行い、同じbenzoquinone ansamycin系のgeldanamycin のgene clusterと比較し、一部の遺伝子欠損株を作成してその生合成における関与を調べた文献。 GdmL : Flavin-dependent monooxygenase gdmL欠損株を作成したが、geldanamycinの生合成に何の影響も見られなかった。 ACC Q58PK7 PmId PMID 16148009: Ablation of the otcC gene encoding a post-polyketide hydroxylase from the oxytetracyline biosynthetic pathway in Streptomyces rimosus results in novel polyketides with altered chain length. (J Biol Chem. , 2005) Curator's comment: <Streptomyces rimosus, BLAST 9; id=47%> Anhydrotetracycline oxygenase_otcC otcC 遺伝子がpolyketide backboneの生合成後、anthracycline structureのC-6位をhydroxyl化するanhydrotetracycline oxygenaseをエンコードしていること、また、otcC破壊株では新規のC-17 polyketide が生じることから、otcC遺伝子産物が無いことによりOxytetracycline (OTC)の“minimal”polyketid
- hbmX (Herb_00160, AY947889 26795-26325, -): hypothetical protein. 5.4 hypothetical protein
  note: similar to GdmX
  PMID 16085885: Insights into the biosynthesis of the benzoquinone ansamycins geldanamycin and herbimycin, obtained by gene sequencing and disruption. (Appl Environ Microbiol. , 2005) Curator's comment: herbimycin生合成系gene clusterのクローニングを行い、同じbenzoquinone ansamycin系のgeldanamycin のgene clusterと比較し、一部の遺伝子欠損株を作成してその生合成における関与を調べた文献。 hbmX(471bp):conserved JadX and MmyY homolog hbmX自体の機能実験は無し。
- hbmAI (Herb_00170, AY947889 27677-48139, +): polyketide synthase. 1.1 PKS
  modules and substrates: 0; 1 methylmalonyl-CoA; 2 methoxymalonyl-ACP; 3 methylmalonyl-CoA
  domain order (lower case is inactive): A - PCP - KS - AT - DH - ER - KR - ACP - KS - AT - DH - ER - KR - ACP - KS - AT - KR - ACP
  PMID 16085885: Insights into the biosynthesis of the benzoquinone ansamycins geldanamycin and herbimycin, obtained by gene sequencing and disruption. (Appl Environ Microbiol. , 2005) Curator's comment: herbimycin生合成系gene clusterのクローニングを行い、同じbenzoquinone ansamycin系のgeldanamycin のgene clusterと比較し、一部の遺伝子欠損株を作成してその生合成における関与を調べた文献。 HbmAI(20,463bp):PKS modules 0 to 3 Loading (AL0-X-ACP0) Module 1 (KS-AT-DH-ER-KR-ACP) Module 2 (KS-AT-DH-ER-KR-ACP) Module 3 (KS-AT-KR-ACP) hbmAI欠損株を作成し、herbimycinが合成されないことを確認している。 starter unitは3-amino-5-hydroxybenzoic acid (AHBA)
- hbmAII (Herb_00180, AY947889 48197-58492, +): polyketide synthase. 1.1 PKS
  modules and substrates: 4 methylmalonyl-CoA; 5 methoxymalonyl-ACP
  domain order (lower case is inactive): KS - AT - DH - KR - ACP - KS - AT - KR - ACP
  PMID 16085885: Insights into the biosynthesis of the benzoquinone ansamycins geldanamycin and herbimycin, obtained by gene sequencing and disruption. (Appl Environ Microbiol. , 2005) Curator's comment: herbimycin生合成系gene clusterのクローニングを行い、同じbenzoquinone ansamycin系のgeldanamycin のgene clusterと比較し、一部の遺伝子欠損株を作成してその生合成における関与を調べた文献。 HbmAII(10,296bp):PKS modules 4 and 5 Module 4 (KS-AT-DH-KR-ACP) Module 5 (KS-AT-KR-ACP) hbmAII自体の機能実験は無し。
- hbmAIII (Herb_00190, AY947889 58519-70125, +): polyketide synthase. 1.1 PKS
  modules and substrates: 6 malonyl-CoA; 7 methylmalonyl-CoA
  domain order (lower case is inactive): KS - AT - DH - ER - KR - ACP - KS - AT - DH - KR - ACP
  PMID 16085885: Insights into the biosynthesis of the benzoquinone ansamycins geldanamycin and herbimycin, obtained by gene sequencing and disruption. (Appl Environ Microbiol. , 2005) Curator's comment: herbimycin生合成系gene clusterのクローニングを行い、同じbenzoquinone ansamycin系のgeldanamycin のgene clusterと比較し、一部の遺伝子欠損株を作成してその生合成における関与を調べた文献。 HbmAIII(11,607bp):PKS modules 6 and 7 Module 6 (KS-AT-DH-ER-KR-ACP) Module 7 (KS-AT-DH-KR-ACP) hbmAIII自体の機能実験は無し。